Compound: N-Acyl-D-glucosamine 6-phosphate
KEGG compound C04136

Properties:
  Formula: C7H13NO9PR

Reactions:
  N-Acyl-D-mannosamine 6-phosphate <=> N-Acyl-D-glucosamine 6-phosphate (R02770, EC 5.1.3.9)

Classification:
  Lipids > SL  Saccharolipids > SL01 Acylaminosugars > SL0101 Monoacylaminosugars

Comment:
  Generic compound in reaction hierarchy

Cross-references:
  PubChem: 6822
  ChEBI: 15993
